# ST3GAL6-EGFR complex

Organism: Homo sapiens
Source: CORUM
Purification: coimmunoprecipitation
Reference: PMID 28423672

Subunits (2):
- EGFR (epidermal growth factor receptor): Epidermal growth factor receptor
- ST3GAL6 (ST3 beta-galactoside alpha-2,3-sialyltransferase 6): Type 2 lactosamine alpha-2,3-sialyltransferase

Functions: regulation of cell migration
Disease: OMIM:167000 Ovarian Cancer, Epithelial (PMID:28423672).
